Text mining of the figure suggests these Homo sapiens genes: IRF6, TLR4, ICAM1, PLAAT4, RIGI, ROBO3, ILF3, EIF2AK2

Caption: CircRNAs are actively involved in host immune responses to exogenous pathogens. (A) CircRasGEF1B, a circRNA induced by LPS, can protect cells from bacterial infection by regulating the expression of ICAM-1 mRNA in the TLR4/LPS pathway. (B) Exogenous circRNAs released by viruses can be recognized by RIG-I, thus activating the host innate immunity to viruses (i). Moreover, NF90/NF110 not only promotes circRNA production in the nucleus but also interacts with mature host circRNAs to form circRNP complexes in the cytoplasm. Upon viral infection, NF90/NF110 can be released from circRNP complexes and bind viral mRNAs to inhibit viral replication (ii). In addition, circRNAs can form RNA duplexes and act as inhibitors of PKR under normal conditions. When a virus invades the cells of its host, RNase L is activated to efficiently degrade circRNAs, and PKR is released and activated to initiate the early cellular innate immune response (iii)
Paper: The potential of using blood circular RNA as liquid biopsy biomarker for human diseases. Guoxia Wen, et al. Protein Cell. 2021 Dec;12(12):911-946. PMC8674396, F3
Pathway figure: Potential of using blood circular RNA as liquid biopsy biomarker for human diseases
